C1b-C2b:*-*:C1b+N1b-C1b+N2b; N1b-N2b:*-*:C1b+O1b-C2b+O1b
KEGG reaction class RC02332 (atom-type changes at the reaction centre, the different atoms and the matched atoms)

## Substrate-product pairs
Indole-3-acetaldehyde oxime / N-Hydroxyl-tryptamine

## Reactions
N-Hydroxyl-tryptamine <=> Indole-3-acetaldehyde oxime (R08605)

## Pathways
Tryptophan metabolism (rn00380)
Metabolic pathways (rn01100)
